Pathway figure: Manganese on the cGAS-STING pathway and immune cells
Paper: Targeting immune checkpoint therapy: The role of manganese in tumor immunotherapy. Xingyao Lyu, et al. Cancer Pathog Ther. 2026 May;4(3). PMC12925103, F1
Possible Homo sapiens genes, matched automatically to the figure's text: CGAS, CD86, IRF3, CD80
Possible Mus musculus genes, matched automatically to the figure's text: mn, Cgas, Cd86, Irf3, Cd80

Caption: Effects of manganese on the cGAS-STING pathway and immune cells.Mn2+ can directly activate cGAS, increase its sensitivity to dsDNA, and promote the generation of cGAMP. Mn2+ can also enhance the activation of STING and regulate the production of Type I interferons, thereby upregulating the effector function of CD8+T cells. Additionally, Mn2+ can promote antigen presentation by DCs and macrophages. cGAMP: Cyclic GMP-AMP; cGAS: Cyclic guanosine monophosphate-adenosine monophosphate synthase; DC: Dendritic cell; dsDNA: Double-stranded DNA; Mn2+: Manganese ion; STING: Stimulator of interferon genes
